Organism: Listeriaceae
Source: RegPrecise 3
Regulator type: Transcription factor
Genomes: Listeria monocytogenes EGD-e (3 genes); Listeria innocua Clip11262 (3 genes); Listeria welshimeri serovar 6b str. SLCC5334 (3 genes); Listeria seeligeri serovar 1/2b str. SLCC3954 (3 genes)
Most common sites: TACTGTACTATAGTAACTAGTACAATT, TACTGTACTATTATAACTAGTACAATT, CAGTGTACTATTGTAACTAGTACAATT, TAGTGTACTATTATAACTAGTACAATT

Regulated gene orthologs, most conserved first:
- ytrA (Transcriptional regulator, GntR family): 4 of 4 genomes (lmo2241, lin2343, lwe2258, lse_2221)
- ytrB (ABC transporter, ATP-binding protein): 4 of 4 genomes (lmo2240, lin2342, lwe2257, lse_2220)
- ytrC (ABC transporter permease protein): 4 of 4 genomes (lmo2239, lin2341, lwe2256, lse_2219)

Regulog: YtrA - Listeriaceae
Biological process: Multidrug resistance; Multidrug efflux
Regulator family: GntR/Others
